MNXR179608: RXN66-322-(NAD)

Reaction: NADH + 5alpha-cholest-8-en-3beta-ol + O2 = 7-dehydrocholesterol + NAD(+)
Not balanced or not checked.
Compounds:
- NADH (MNXM10; chebi:57945), C21H27N7O14P2, charge -2, SMILES NC(=O)C1=CN([C@@H]2O[C@H](COP(=O)([O-])OP(=O)([O-])OC[C@H]3O[C@@H](N4C=NC5=C4N=CN=C5N)[C@H](O)[C@@H]3O)[C@@H](O)[C@H]2O)C=CC1
- 5alpha-cholest-8-en-3beta-ol (MNXM2494; chebi:16608), C27H46O, charge 0, SMILES CC(C)CCC[C@@H](C)[C@H]1CC[C@H]2C3=C(CC[C@]12C)[C@@]1(C)CC[C@H](O)C[C@@H]1CC3
- O2 (MNXM735438; chebi:15379), O2, charge 0, SMILES O=O
- 7-dehydrocholesterol (MNXM730454; chebi:17759), C27H44O, charge 0, SMILES CC(C)CCC[C@@H](C)[C@H]1CC[C@H]2C3=CC=C4C[C@@H](O)CC[C@]4(C)[C@H]3CC[C@]12C
- NAD(+) (MNXM8; chebi:57540), C21H26N7O14P2, charge -1, SMILES NC(=O)C1=CC=C[N+]([C@@H]2O[C@H](COP(=O)([O-])OP(=O)([O-])OC[C@H]3O[C@@H](N4C=NC5=C4N=CN=C5N)[C@H](O)[C@@H]3O)[C@@H](O)[C@H]2O)=C1

The same reaction in each source database:
- ModelSEED rxn31047 (RXN66-322-(NAD); reac_1256): NADH + O2 + Zymostenol = NAD + Provitamin D3
